A mathematical model

Compartments: Cyt; EC; PM

Species
- CofFADcounter_Cyt [Cyt]: initial 0
- Prof_Cyt [Cyt]: initial 10
- CBarbedDPi_Cyt [Cyt]: initial 0
- Arp23_Cyt [Cyt]: initial 1
- Cof_Cyt [Cyt]: initial 0
- PointedDPi_Cyt [Cyt]: initial 0.0167
- GAT_Cyt [Cyt]: initial 50
- GADPiBThy_Cyt [Cyt]: initial 0
- BarbedD_Cyt [Cyt]: initial 0.0167
- GADPi_Cyt [Cyt]: initial 0.1
- CofFAD2_Cyt [Cyt]: initial 0
- FAD_Cyt [Cyt]: initial 44
- FAT_Cyt [Cyt]: initial 1
- FADPi_Cyt [Cyt]: initial 104
- GADBThy_Cyt [Cyt]: initial 0
- NWASPArp_PM [PM]: initial 0
- PointedTArpFADPi_Cyt [Cyt]: initial 0
- ActiveNWASPGATArpFAT_PM [PM]: initial 0
- PointedTArpFAD_Cyt [Cyt]: initial 0
- GADProf_Cyt [Cyt]: initial 0
- ActiveNWASPGATArpFAD_PM [PM]: initial 0
- BThy_Cyt [Cyt]: initial 100
- Cap_Cyt [Cyt]: initial 1
- ActiveNWASP_PM [PM]: initial 0
- ActiveNWASPGATArpFADPi_PM [PM]: initial 0
- GA_Cyt [Cyt]: initial 0
- GAProf_Cyt [Cyt]: initial 0
- ProfBT_Cyt [Cyt]: initial 0
- ProfBD_Cyt [Cyt]: initial 0
- BarbedDPi_Cyt [Cyt]: initial 0.0167
- PointedDPiArpFAT_Cyt [Cyt]: initial 0
- PointedDPiArpFADPi_Cyt [Cyt]: initial 0
- PointedDArpFAT_Cyt [Cyt]: initial 0
- PointedDArpFADPi_Cyt [Cyt]: initial 0
- PointedDArpFAD_Cyt [Cyt]: initial 0
- CofFADPi_Cyt [Cyt]: initial 0
- ArpFAT_Cyt [Cyt]: initial 0
- PointedTArpFAT_Cyt [Cyt]: initial 0
- ArpFADPi_Cyt [Cyt]: initial 0
- ArpFAD_Cyt [Cyt]: initial 0
- NWASPArpFAT_PM [PM]: initial 0
- NWASPArpFADPi_PM [PM]: initial 0
- ProfBDPi_Cyt [Cyt]: initial 0
- NWASPArpFAD_PM [PM]: initial 0
- NWASPGATArpFAT_PM [PM]: initial 0
- NWASPGAT_PM [PM]: initial 0
- NWASPGATArpFADPi_PM [PM]: initial 0
- NWASPGATArpFAD_PM [PM]: initial 0
- NWASPGATArp_PM [PM]: initial 0
- GAD_Cyt [Cyt]: initial 0.8
- PointedDPiArpFAD_Cyt [Cyt]: initial 0
- CofFAD1_Cyt [Cyt]: initial 0
- CBarbedT_Cyt [Cyt]: initial 0
- GADPiProf_Cyt [Cyt]: initial 0
- CBarbedD_Cyt [Cyt]: initial 0
- BarbedT_Cyt [Cyt]: initial 0.0166
- GATProf_Cyt [Cyt]: initial 0
- PointedT_Cyt [Cyt]: initial 0.0166
- GATBThy_Cyt [Cyt]: initial 0
- PointedD_Cyt [Cyt]: initial 0.0167

Reactions
1. PointedD dissociate ArpFAD: PointedDArpFAD_Cyt [Cyt] <=> PointedD_Cyt [Cyt] + ArpFAD_Cyt [Cyt]
   rate = (KfBranchDisFAD * PointedDArpFAD_Cyt)
   in Cyt
2. GAT to PointedT: GAT_Cyt [Cyt] <=> FAT_Cyt [Cyt]
   modifiers: PointedT_Cyt [Cyt] (raises the rate), PointedD_Cyt [Cyt] (raises the rate), PointedDPi_Cyt [Cyt] (raises the rate)
   rate = ((KfGATPoint * PointedT_Cyt * GAT_Cyt) - ((1.0 - exp( - (FAT_Cyt / PointedT_Cyt))) * KrGATPoint * PointedT_Cyt * PointedT_Cyt / (PointedD_Cyt + PointedDPi_Cyt + PointedT_Cyt)))
   in Cyt
3. BarbedD PointedT to FAD FAT: PointedT_Cyt [Cyt] + BarbedD_Cyt [Cyt] <=> FAT_Cyt [Cyt] + FAD_Cyt [Cyt]
   rate = (kf * (1.0 - BrF) * PointedT_Cyt * BarbedD_Cyt / L)
   with kf = 300 uM-1.s-1
   in Cyt
4. NWASPArpFAD_GATProf: GATProf_Cyt [Cyt] + NWASPArpFAD_PM [PM] <=> Prof_Cyt [Cyt] + NWASPGATArpFAD_PM [PM]
   rate = (((Kf * GATProf_Cyt) * NWASPArpFAD_PM) - ((Kr * Prof_Cyt) * NWASPGATArpFAD_PM))
   with Kf = 21.5 s-1.uM-1, Kr = 25.7 s-1.uM-1
   in PM
5. BarDPi PoinDPi to 2FADPi: PointedDPi_Cyt [Cyt] + BarbedDPi_Cyt [Cyt] <=> 2 FADPi_Cyt [Cyt]
   modifiers: FAD_Cyt [Cyt], FAT_Cyt [Cyt]
   rate = ((kf * (1.0 - BrF) * PointedDPi_Cyt * BarbedDPi_Cyt / L) - (((k1 * L) + (k2 * (L ^ 2.0) * N)) * N * FADPi_Cyt / (FAD_Cyt + FADPi_Cyt + FAT_Cyt)))
   with k1 = 1.1e-08 s-1, k2 = 1.8e-08 uM-1.s-1, kf = 300 uM-1.s-1
   in Cyt
6. NWASPGATArpFAD_Activation: NWASPGATArpFAD_PM [PM] <=> ActiveNWASPGATArpFAD_PM [PM]
   rate = ((Kf * NWASPGATArpFAD_PM) - (Kr * ActiveNWASPGATArpFAD_PM))
   with Kf = 0.15 s-1, Kr = 0 s-1
   in PM
7. GADPi to PointedT: PointedT_Cyt [Cyt] + GADPi_Cyt [Cyt] <=> FAT_Cyt [Cyt] + PointedDPi_Cyt [Cyt]
   modifier: PointedD_Cyt [Cyt] (raises the rate)
   rate = ((KfGATPoint * PointedT_Cyt * GADPi_Cyt) - ((1.0 - exp( - (FAT_Cyt / PointedT_Cyt))) * KrGATPoint * PointedDPi_Cyt * PointedT_Cyt / (PointedD_Cyt + PointedDPi_Cyt + PointedT_Cyt)))
   in Cyt
8. PointedT dissociate ArpFAD: PointedTArpFAD_Cyt [Cyt] <=> PointedT_Cyt [Cyt] + ArpFAD_Cyt [Cyt]
   rate = (KfBranchDisFAD * PointedTArpFAD_Cyt)
   in Cyt
9. GADPiBthy to GADBthy: GADPiBThy_Cyt [Cyt] <=> GADBThy_Cyt [Cyt]
   rate = ((Kf * GADPiBThy_Cyt) - (KrPiRelease * Pi * GADBThy_Cyt))
   with Kf = 0.0312 s-1
   in Cyt
10. Branch Formation on FAD BarbedT: ActiveNWASPGATArpFAD_PM [PM] + GAT_Cyt [Cyt] <=> ActiveNWASP_PM [PM] + BarbedT_Cyt [Cyt] + PointedTArpFAD_Cyt [Cyt]
   rate = (KfGATBarb * ActiveNWASPGATArpFAD_PM * GAT_Cyt)
   in PM
11. PTAFADPi to PDPiAFADPi: PointedTArpFADPi_Cyt [Cyt] <=> PointedDPiArpFADPi_Cyt [Cyt]
   rate = ((Kf * PointedTArpFADPi_Cyt) - (Kr * PointedDPiArpFADPi_Cyt))
   with Kf = 0.3 s-1, Kr = 0 s-1
   in Cyt
12. ProfBD_dis: ProfBD_Cyt [Cyt] <=> BarbedD_Cyt [Cyt] + Prof_Cyt [Cyt]
   rate = ((Kf * ProfBD_Cyt) - ((Kr * BarbedD_Cyt) * Prof_Cyt))
   with Kf = 300 s-1, Kr = 15 s-1.uM-1
   in Cyt
13. GAProf_GADProf: GAProf_Cyt [Cyt] <=> GADProf_Cyt [Cyt]
   rate = ((Kf * GAProf_Cyt) - (Kr * GADProf_Cyt))
   with Kf = (kp * ADP) s-1, Kr = 8 s-1, kp = 1.2 uM-1.s-1, ADP = 2000 uM
   in Cyt
14. NWASPArpFAD_GAT: GAT_Cyt [Cyt] + NWASPArpFAD_PM [PM] <=> NWASPGATArpFAD_PM [PM]
   rate = (((Kf * GAT_Cyt) * NWASPArpFAD_PM) - (Kr * NWASPGATArpFAD_PM))
   with Kf = 21.5 s-1.uM-1, Kr = 25.7 s-1
   in PM
15. GAT to PointedDPi: GAT_Cyt [Cyt] + PointedDPi_Cyt [Cyt] <=> PointedT_Cyt [Cyt] + FADPi_Cyt [Cyt]
   modifier: PointedD_Cyt [Cyt] (raises the rate)
   rate = ((KfGATPoint * PointedDPi_Cyt * GAT_Cyt) - ((1.0 - exp( - (FADPi_Cyt / PointedDPi_Cyt))) * KrGATPoint * PointedT_Cyt * PointedDPi_Cyt / (PointedD_Cyt + PointedDPi_Cyt + PointedT_Cyt)))
   in Cyt
16. ProfBT to ProfBDPi: ProfBT_Cyt [Cyt] <=> ProfBDPi_Cyt [Cyt]
   rate = ((Kf * ProfBT_Cyt) - (Kr * ProfBDPi_Cyt))
   with Kf = 0.3 s-1, Kr = 0 s-1
   in Cyt
17. GAD to PointedT: GAD_Cyt [Cyt] + PointedT_Cyt [Cyt] <=> PointedD_Cyt [Cyt] + FAT_Cyt [Cyt]
   modifier: PointedDPi_Cyt [Cyt] (raises the rate)
   rate = ((KfGADPoint * PointedT_Cyt * GAD_Cyt) - ((1.0 - exp( - (FAT_Cyt / PointedT_Cyt))) * KrGADPoint * PointedD_Cyt * PointedT_Cyt / (PointedD_Cyt + PointedDPi_Cyt + PointedT_Cyt)))
   in Cyt
18. BarbedT PointedD to FAT FAD: BarbedT_Cyt [Cyt] + PointedD_Cyt [Cyt] <=> FAD_Cyt [Cyt] + FAT_Cyt [Cyt]
   rate = (kf * (1.0 - BrF) * PointedD_Cyt * BarbedT_Cyt / L)
   with kf = 300 uM-1.s-1
   in Cyt
19. Branch Formation on FAT BarbedDProf: ActiveNWASPGATArpFAT_PM [PM] + GADProf_Cyt [Cyt] <=> PointedTArpFAT_Cyt [Cyt] + ActiveNWASP_PM [PM] + ProfBD_Cyt [Cyt]
   rate = (KfGADPBarb * ActiveNWASPGATArpFAT_PM * GADProf_Cyt)
   in PM
20. NWASPArp_FAT: FAT_Cyt [Cyt] + NWASPArp_PM [PM] <=> NWASPArpFAT_PM [PM]
   rate = (((Kf * FAT_Cyt) * NWASPArp_PM) - (Kr * NWASPArpFAT_PM))
   with Kf = 0.00015 s-1.uM-1, Kr = 0.0002 s-1
   in PM
21. Branch Formation on FAD BarbedD: ActiveNWASPGATArpFAD_PM [PM] + GAD_Cyt [Cyt] <=> BarbedD_Cyt [Cyt] + PointedTArpFAD_Cyt [Cyt] + ActiveNWASP_PM [PM]
   rate = (KfGADBarb * ActiveNWASPGATArpFAD_PM * GAD_Cyt)
   in PM
22. Arp_FADPi: Arp23_Cyt [Cyt] + FADPi_Cyt [Cyt] <=> ArpFADPi_Cyt [Cyt]
   rate = (((Kf * Arp23_Cyt) * FADPi_Cyt) - (Kr * ArpFADPi_Cyt))
   with Kf = 0.00015 s-1.uM-1, Kr = 0.001 s-1
   in Cyt
23. Arp_FAT: Arp23_Cyt [Cyt] + FAT_Cyt [Cyt] <=> ArpFAT_Cyt [Cyt]
   rate = (((Kf * Arp23_Cyt) * FAT_Cyt) - (Kr * ArpFAT_Cyt))
   with Kf = 0.00015 s-1.uM-1, Kr = 0.001 s-1
   in Cyt
24. Arp_FAD: Arp23_Cyt [Cyt] + FAD_Cyt [Cyt] <=> ArpFAD_Cyt [Cyt]
   rate = (((Kf * Arp23_Cyt) * FAD_Cyt) - (Kr * ArpFAD_Cyt))
   with Kf = 0.00015 s-1.uM-1, Kr = 0.001 s-1
   in Cyt
25. FADPi to FAD: FADPi_Cyt [Cyt] <=> FAD_Cyt [Cyt]
   rate = ((KfPiRelease * FADPi_Cyt) - (KrPiRelease * Pi * FAD_Cyt))
   in Cyt
26. PointedT dissociate ArpFAT: PointedTArpFAT_Cyt [Cyt] <=> PointedT_Cyt [Cyt] + ArpFAT_Cyt [Cyt]
   rate = (KfBranchDisFAT * PointedTArpFAT_Cyt)
   in Cyt
27. 2CofFADcounter to BarD PonD: 2 CofFADcounter_Cyt [Cyt] <=> PointedD_Cyt [Cyt] + BarbedD_Cyt [Cyt] + 2 Cof_Cyt [Cyt]
   rate = (kf * CofFADcounter_Cyt)
   with kf = 0.012 s-1
   in Cyt
28. NWASP_ArpFADPi: ActiveNWASP_PM [PM] + ArpFADPi_Cyt [Cyt] <=> NWASPArpFADPi_PM [PM]
   rate = ((Kf * ((t > t1) && (t < t2)) * ActiveNWASP_PM * ArpFADPi_Cyt) - (Kr * NWASPArpFADPi_PM))
   with Kr = 0.15 s-1, Kf = 0.8 uM-1.s-1
   in PM
29. NWASP_ArpFAD: ArpFAD_Cyt [Cyt] + ActiveNWASP_PM [PM] <=> NWASPArpFAD_PM [PM]
   rate = ((Kf * ((t > t1) && (t < t2)) * ActiveNWASP_PM * ArpFAD_Cyt) - (Kr * NWASPArpFAD_PM))
   with Kr = 0.15 s-1, Kf = 0.8 uM-1.s-1
   in PM
30. NWASPGATArpFADPi_Activation: NWASPGATArpFADPi_PM [PM] <=> ActiveNWASPGATArpFADPi_PM [PM]
   rate = ((Kf * NWASPGATArpFADPi_PM) - (Kr * ActiveNWASPGATArpFADPi_PM))
   with Kf = 0.15 s-1, Kr = 0 s-1
   in PM
31. BarbedD PointedD to 2FAD: PointedD_Cyt [Cyt] + BarbedD_Cyt [Cyt] <=> 2 FAD_Cyt [Cyt]
   modifiers: FAT_Cyt [Cyt], FADPi_Cyt [Cyt]
   rate = ((kf * (1.0 - BrF) * PointedD_Cyt * BarbedD_Cyt / L) - (((k1 * L) + (k2 * (L ^ 2.0) * N)) * N * FAD_Cyt / (FAD_Cyt + FAT_Cyt + FADPi_Cyt)))
   with k1 = 1.1e-08 s-1, k2 = 1.8e-08 uM-1.s-1, kf = 300 uM-1.s-1
   in Cyt
32. NWASPArpFAT_GAT: GAT_Cyt [Cyt] + NWASPArpFAT_PM [PM] <=> NWASPGATArpFAT_PM [PM]
   rate = (((Kf * GAT_Cyt) * NWASPArpFAT_PM) - (Kr * NWASPGATArpFAT_PM))
   with Kf = 21.5 s-1.uM-1, Kr = 25.7 s-1
   in PM
33. NWASPArp_FAD: NWASPArp_PM [PM] + FAD_Cyt [Cyt] <=> NWASPArpFAD_PM [PM]
   rate = (((Kf * NWASPArp_PM) * FAD_Cyt) - (Kr * NWASPArpFAD_PM))
   with Kf = 0.00015 s-1.uM-1, Kr = 0.0002 s-1
   in PM
34. NWASPGAT_Arp: NWASPGAT_PM [PM] + Arp23_Cyt [Cyt] <=> NWASPGATArp_PM [PM]
   rate = ((Kf * ((t > t1) && (t < t2)) * NWASPGAT_PM * Arp23_Cyt) - (Kr * NWASPGATArp_PM))
   with Kr = 0.74 s-1, Kf = 0.4 uM-1.s-1
   in PM
35. Branch Formation on FAD BarbedDPiProf: ActiveNWASPGATArpFAD_PM [PM] + GADPiProf_Cyt [Cyt] <=> PointedTArpFAD_Cyt [Cyt] + ActiveNWASP_PM [PM] + ProfBDPi_Cyt [Cyt]
   rate = (KfGATPBarb * ActiveNWASPGATArpFAD_PM * GADPiProf_Cyt)
   in PM
36. NWASPArpFAT_GATProf: GATProf_Cyt [Cyt] + NWASPArpFAT_PM [PM] <=> Prof_Cyt [Cyt] + NWASPGATArpFAT_PM [PM]
   rate = (((Kf * GATProf_Cyt) * NWASPArpFAT_PM) - ((Kr * Prof_Cyt) * NWASPGATArpFAT_PM))
   with Kf = 21.5 s-1.uM-1, Kr = 25.7 s-1.uM-1
   in PM
37. PointedT to PointedDPi: PointedT_Cyt [Cyt] <=> PointedDPi_Cyt [Cyt]
   rate = ((Kf * PointedT_Cyt) - (Kr * PointedDPi_Cyt))
   with Kf = 0.3 s-1, Kr = 0 s-1
   in Cyt
38. GADPi to GAD: GADPi_Cyt [Cyt] <=> GAD_Cyt [Cyt]
   rate = ((kf * GADPi_Cyt) - (KrPiRelease * Pi * GAD_Cyt))
   with kf = 0.0312 s-1
   in Cyt
39. GAD to BarbedDPi: GAD_Cyt [Cyt] + BarbedDPi_Cyt [Cyt] <=> FADPi_Cyt [Cyt] + BarbedD_Cyt [Cyt]
   modifiers: PointedDPi_Cyt [Cyt], BarbedT_Cyt [Cyt] (raises the rate)
   rate = ((KfGADBarb * GAD_Cyt * BarbedDPi_Cyt) - ((1.0 - exp( - (FADPi_Cyt / PointedDPi_Cyt))) * KrGADBarb * BarbedD_Cyt * BarbedDPi_Cyt / (BarbedD_Cyt + BarbedDPi_Cyt + BarbedT_Cyt)))
   in Cyt
40. BarbedT to BarbedDPi: BarbedT_Cyt [Cyt] <=> BarbedDPi_Cyt [Cyt]
   rate = ((Kf * BarbedT_Cyt) - (Kr * BarbedDPi_Cyt))
   with Kf = 0.3 s-1, Kr = 0 s-1
   in Cyt
41. GAD to BarbedT: GAD_Cyt [Cyt] + BarbedT_Cyt [Cyt] <=> FAT_Cyt [Cyt] + BarbedD_Cyt [Cyt]
   modifiers: PointedT_Cyt [Cyt] (raises the rate), BarbedDPi_Cyt [Cyt] (raises the rate)
   rate = ((KfGADBarb * BarbedT_Cyt * GAD_Cyt) - ((1.0 - exp( - (FAT_Cyt / PointedT_Cyt))) * KrGADBarb * BarbedD_Cyt * BarbedT_Cyt / (BarbedD_Cyt + BarbedDPi_Cyt + BarbedT_Cyt)))
   in Cyt
42. BarbedDPi to GADPi: BarbedDPi_Cyt [Cyt] <=> GADPi_Cyt [Cyt]
   rate = (kf * BarbedDPi_Cyt * exp( - L))
   with kf = 100 s-1
   in Cyt
43. PTAFAD to PDPiAFAD: PointedTArpFAD_Cyt [Cyt] <=> PointedDPiArpFAD_Cyt [Cyt]
   rate = ((Kf * PointedTArpFAD_Cyt) - (Kr * PointedDPiArpFAD_Cyt))
   with Kf = 0.3 s-1, Kr = 0 s-1
   in Cyt
44. GAD to PointedD: GAD_Cyt [Cyt] <=> FAD_Cyt [Cyt]
   modifiers: PointedD_Cyt [Cyt], PointedDPi_Cyt [Cyt] (raises the rate), PointedT_Cyt [Cyt] (raises the rate)
   rate = ((KfGADPoint * PointedD_Cyt * GAD_Cyt) - ((1.0 - exp( - (FAD_Cyt / PointedD_Cyt))) * KrGADPoint * PointedD_Cyt * PointedD_Cyt / (PointedD_Cyt + PointedDPi_Cyt + PointedT_Cyt)))
   in Cyt
45. NWASPArpFADPi_GAT: GAT_Cyt [Cyt] + NWASPArpFADPi_PM [PM] <=> NWASPGATArpFAT_PM [PM]
   rate = (((Kf * GAT_Cyt) * NWASPArpFADPi_PM) - (Kr * NWASPGATArpFAT_PM))
   with Kf = 21.5 s-1.uM-1, Kr = 25.7 s-1
   in PM
46. Branch Formation on FAD BarbedDPi: ActiveNWASPGATArpFAD_PM [PM] + GADPi_Cyt [Cyt] <=> PointedTArpFAD_Cyt [Cyt] + ActiveNWASP_PM [PM] + BarbedDPi_Cyt [Cyt]
   rate = (KfGATBarb * ActiveNWASPGATArpFAD_PM * GADPi_Cyt)
   in PM
47. Branch Formation on FAT BarbedT: ActiveNWASPGATArpFAT_PM [PM] + GAT_Cyt [Cyt] <=> PointedTArpFAT_Cyt [Cyt] + ActiveNWASP_PM [PM] + BarbedT_Cyt [Cyt]
   rate = (KfGATBarb * ActiveNWASPGATArpFAT_PM * GAT_Cyt)
   in PM
48. Branch Formation on FAD BarbedDProf: ActiveNWASPGATArpFAD_PM [PM] + GADProf_Cyt [Cyt] <=> PointedTArpFAD_Cyt [Cyt] + ActiveNWASP_PM [PM] + ProfBD_Cyt [Cyt]
   rate = (KfGADPBarb * ActiveNWASPGATArpFAD_PM * GADProf_Cyt)
   in PM
49. GADPi to GADPiBThy: GADPi_Cyt [Cyt] + BThy_Cyt [Cyt] <=> GADPiBThy_Cyt [Cyt]
   rate = (((Kf * GADPi_Cyt) * BThy_Cyt) - (Kr * GADPiBThy_Cyt))
   with Kf = 1 s-1.uM-1, Kr = 0.9 s-1
   in Cyt
50. PointedDPi dissociate ArpFADPi: PointedDPiArpFADPi_Cyt [Cyt] <=> PointedDPi_Cyt [Cyt] + ArpFADPi_Cyt [Cyt]
   rate = (KfBranchDisFAT * PointedDPiArpFADPi_Cyt)
   in Cyt
51. GAD to GADProf: Prof_Cyt [Cyt] + GAD_Cyt [Cyt] <=> GADProf_Cyt [Cyt]
   rate = (((Kf * Prof_Cyt) * GAD_Cyt) - (Kr * GADProf_Cyt))
   with Kf = 15.6 s-1.uM-1, Kr = 2.6 s-1
   in Cyt
52. GADPiProf to BarbedT: GADPiProf_Cyt [Cyt] + BarbedT_Cyt [Cyt] <=> FAT_Cyt [Cyt] + ProfBDPi_Cyt [Cyt]
   modifiers: PointedT_Cyt [Cyt] (raises the rate), BarbedD_Cyt [Cyt] (raises the rate), BarbedDPi_Cyt [Cyt] (raises the rate)
   rate = ((KfGATPBarb * BarbedT_Cyt * GADPiProf_Cyt) - ((1.0 - exp( - (FAT_Cyt / PointedT_Cyt))) * KrGATPBarb * ProfBDPi_Cyt * BarbedT_Cyt / (BarbedD_Cyt + BarbedDPi_Cyt + BarbedT_Cyt)))
   in Cyt
53. PointedD dissociate ArpFADPi: PointedDArpFADPi_Cyt [Cyt] <=> PointedD_Cyt [Cyt] + ArpFADPi_Cyt [Cyt]
   rate = (KfBranchDisFAT * PointedDArpFADPi_Cyt)
   in Cyt
54. GAT to BarbedDPi: GAT_Cyt [Cyt] + BarbedDPi_Cyt [Cyt] <=> BarbedT_Cyt [Cyt] + FADPi_Cyt [Cyt]
   modifiers: PointedDPi_Cyt [Cyt], BarbedD_Cyt [Cyt] (raises the rate)
   rate = ((KfGATBarb * BarbedDPi_Cyt * GAT_Cyt) - ((1.0 - exp( - (FADPi_Cyt / PointedDPi_Cyt))) * KrGATBarb * BarbedT_Cyt * BarbedDPi_Cyt / (BarbedD_Cyt + BarbedDPi_Cyt + BarbedT_Cyt)))
   in Cyt
55. GAT to GATProf: GAT_Cyt [Cyt] + Prof_Cyt [Cyt] <=> GATProf_Cyt [Cyt]
   rate = (((Kf * GAT_Cyt) * Prof_Cyt) - (Kr * GATProf_Cyt))
   with Kf = 14 s-1.uM-1, Kr = 1.3 s-1
   in Cyt
56. ActiveNGAFADPi to ActiveNGAFAD: ActiveNWASPGATArpFADPi_PM [PM] <=> ActiveNWASPGATArpFAD_PM [PM]
   rate = ((KfPiRelease * ActiveNWASPGATArpFADPi_PM) - (KrPiRelease * Pi * ActiveNWASPGATArpFAD_PM))
   in PM
57. NWASPArp_FADPi: NWASPArp_PM [PM] + FADPi_Cyt [Cyt] <=> NWASPArpFADPi_PM [PM]
   rate = (((Kf * NWASPArp_PM) * FADPi_Cyt) - (Kr * NWASPArpFADPi_PM))
   with Kf = 0.00015 s-1.uM-1, Kr = 0.0002 s-1
   in PM
58. BarbedT PointedT to 2FAT: PointedT_Cyt [Cyt] + BarbedT_Cyt [Cyt] <=> 2 FAT_Cyt [Cyt]
   modifiers: FAD_Cyt [Cyt], FADPi_Cyt [Cyt]
   rate = ((kf * (1.0 - BrF) * PointedT_Cyt * BarbedT_Cyt / L) - (((k1 * L) + (k2 * (L ^ 2.0) * N)) * N * FAT_Cyt / (FAT_Cyt + FAD_Cyt + FADPi_Cyt)))
   with k1 = 1.1e-08 s-1, k2 = 1.8e-08 uM-1.s-1, kf = 300 uM-1.s-1
   in Cyt
59. NWASPArp_GAT: NWASPArp_PM [PM] + GAT_Cyt [Cyt] <=> NWASPGATArp_PM [PM]
   rate = (((Kf * NWASPArp_PM) * GAT_Cyt) - (Kr * NWASPGATArp_PM))
   with Kf = 21.5 s-1.uM-1, Kr = 25.7 s-1
   in PM
60. PDPiAFAT to PDPiAFADPi: PointedDPiArpFAT_Cyt [Cyt] <=> PointedDPiArpFADPi_Cyt [Cyt]
   rate = ((Kf * PointedDPiArpFAT_Cyt) - (Kr * PointedDPiArpFADPi_Cyt))
   with Kf = 0.3 s-1, Kr = 0 s-1
   in Cyt
61. PDAFADPi to PDAFAD: PointedDArpFADPi_Cyt [Cyt] <=> PointedDArpFAD_Cyt [Cyt]
   rate = ((KfPiRelease * PointedDArpFADPi_Cyt) - (KrPiRelease * Pi * PointedDArpFAD_Cyt))
   in Cyt
62. PointedDPi dissociate ArpFAD: PointedDPiArpFAD_Cyt [Cyt] <=> PointedDPi_Cyt [Cyt] + ArpFAD_Cyt [Cyt]
   rate = (KfBranchDisFAD * PointedDPiArpFAD_Cyt)
   in Cyt
63. BarbedT to CBarbedT: BarbedT_Cyt [Cyt] + Cap_Cyt [Cyt] <=> CBarbedT_Cyt [Cyt]
   rate = (((Kf * BarbedT_Cyt) * Cap_Cyt) - (Kr * CBarbedT_Cyt))
   with Kf = 10 s-1.uM-1, Kr = 0.01 s-1
   in Cyt
64. ArpFAT to ArpFADPi: ArpFAT_Cyt [Cyt] <=> ArpFADPi_Cyt [Cyt]
   rate = ((Kf * ArpFAT_Cyt) - (Kr * ArpFADPi_Cyt))
   with Kf = 0.3 s-1, Kr = 0 s-1
   in Cyt
65. ArpFADPi to ArpFAD: ArpFADPi_Cyt [Cyt] <=> ArpFAD_Cyt [Cyt]
   rate = ((KfPiRelease * ArpFADPi_Cyt) - (KrPiRelease * Pi * ArpFAD_Cyt))
   in Cyt
66. GADPi to BarbedT: BarbedT_Cyt [Cyt] + GADPi_Cyt [Cyt] <=> BarbedDPi_Cyt [Cyt] + FAT_Cyt [Cyt]
   modifiers: PointedT_Cyt [Cyt] (raises the rate), BarbedD_Cyt [Cyt] (raises the rate)
   rate = ((KfGATBarb * BarbedT_Cyt * GADPi_Cyt) - ((1.0 - exp( - (FAT_Cyt / PointedT_Cyt))) * KrGATBarb * BarbedDPi_Cyt * BarbedT_Cyt / (BarbedD_Cyt + BarbedDPi_Cyt + BarbedT_Cyt)))
   in Cyt
67. Branch Formation on FAT BarbedTProf: GATProf_Cyt [Cyt] + ActiveNWASPGATArpFAT_PM [PM] <=> PointedTArpFAT_Cyt [Cyt] + ActiveNWASP_PM [PM] + ProfBT_Cyt [Cyt]
   rate = (KfGATPBarb * ActiveNWASPGATArpFAT_PM * GATProf_Cyt)
   in PM
68. NWASPArp_GATProf: NWASPArp_PM [PM] + GATProf_Cyt [Cyt] <=> NWASPGATArp_PM [PM] + Prof_Cyt [Cyt]
   rate = (((Kf * NWASPArp_PM) * GATProf_Cyt) - ((Kr * NWASPGATArp_PM) * Prof_Cyt))
   with Kf = 21.5 s-1.uM-1, Kr = 25.7 s-1.uM-1
   in PM
69. GADPiProf to GADProf: GADPiProf_Cyt [Cyt] <=> GADProf_Cyt [Cyt]
   rate = ((kf * GADPiProf_Cyt) - (KrPiRelease * Pi * GADProf_Cyt))
   with kf = 0.0312 s-1
   in Cyt
70. PointedT dissociate ArpFADPi: PointedTArpFADPi_Cyt [Cyt] <=> PointedT_Cyt [Cyt] + ArpFADPi_Cyt [Cyt]
   rate = (KfBranchDisFAT * PointedTArpFADPi_Cyt)
   in Cyt
71. GAT to GATBThy: GAT_Cyt [Cyt] + BThy_Cyt [Cyt] <=> GATBThy_Cyt [Cyt]
   rate = (((Kf * GAT_Cyt) * BThy_Cyt) - (Kr * GATBThy_Cyt))
   with Kf = 1 s-1.uM-1, Kr = 0.9 s-1
   in Cyt
72. GATProf to BarbedT: GATProf_Cyt [Cyt] + BarbedT_Cyt [Cyt] <=> FAT_Cyt [Cyt] + ProfBT_Cyt [Cyt]
   modifiers: PointedT_Cyt [Cyt] (raises the rate), BarbedD_Cyt [Cyt] (raises the rate), BarbedDPi_Cyt [Cyt] (raises the rate)
   rate = ((KfGATPBarb * BarbedT_Cyt * GATProf_Cyt) - ((1.0 - exp( - (FAT_Cyt / PointedT_Cyt))) * KrGATPBarb * ProfBT_Cyt * BarbedT_Cyt / (BarbedD_Cyt + BarbedDPi_Cyt + BarbedT_Cyt)))
   in Cyt
73. BarbedD to GAD: BarbedD_Cyt [Cyt] <=> GAD_Cyt [Cyt]
   rate = (kf * BarbedD_Cyt * exp( - L))
   with kf = 100 s-1
   in Cyt
74. GATProf to BarbedDPi: GATProf_Cyt [Cyt] + BarbedDPi_Cyt [Cyt] <=> FADPi_Cyt [Cyt] + ProfBT_Cyt [Cyt]
   modifiers: PointedDPi_Cyt [Cyt], BarbedD_Cyt [Cyt] (raises the rate), BarbedT_Cyt [Cyt] (raises the rate)
   rate = ((KfGATPBarb * BarbedDPi_Cyt * GATProf_Cyt) - ((1.0 - exp( - (FADPi_Cyt / PointedDPi_Cyt))) * KrGATPBarb * ProfBT_Cyt * BarbedDPi_Cyt / (BarbedD_Cyt + BarbedDPi_Cyt + BarbedT_Cyt)))
   in Cyt
75. GADProf to BarbedT: GADProf_Cyt [Cyt] + BarbedT_Cyt [Cyt] <=> FAT_Cyt [Cyt] + ProfBD_Cyt [Cyt]
   modifiers: PointedT_Cyt [Cyt] (raises the rate), BarbedD_Cyt [Cyt] (raises the rate), BarbedDPi_Cyt [Cyt] (raises the rate)
   rate = ((KfGADPBarb * BarbedT_Cyt * GADProf_Cyt) - ((1.0 - exp( - (FAT_Cyt / PointedT_Cyt))) * KrGADPBarb * ProfBD_Cyt * BarbedT_Cyt / (BarbedD_Cyt + BarbedDPi_Cyt + BarbedT_Cyt)))
   in Cyt
76. PDPiAFAD to PDAFAD: PointedDPiArpFAD_Cyt [Cyt] <=> PointedDArpFAD_Cyt [Cyt]
   rate = ((KfPiRelease * PointedDPiArpFAD_Cyt) - (KrPiRelease * Pi * PointedDArpFAD_Cyt))
   in Cyt
77. GADProf to BarbedD: GADProf_Cyt [Cyt] + BarbedD_Cyt [Cyt] <=> FAD_Cyt [Cyt] + ProfBD_Cyt [Cyt]
   modifiers: PointedD_Cyt [Cyt] (raises the rate), BarbedDPi_Cyt [Cyt] (raises the rate), BarbedT_Cyt [Cyt] (raises the rate)
   rate = ((KfGADPBarb * BarbedD_Cyt * GADProf_Cyt) - ((1.0 - exp( - (FAD_Cyt / PointedD_Cyt))) * KrGADPBarb * ProfBD_Cyt * BarbedD_Cyt / (BarbedD_Cyt + BarbedDPi_Cyt + BarbedT_Cyt)))
   in Cyt

This is Actin Dendritic Nucleation_Detailed Branching (Virtual Cell model).



cloned from 'Actin Dendritic Nucleation_Detailed Branching' owned by user JDitlev
cloned from 'Actin Dendritic Nucleation (Published)' owned by user les
Full Reaction Network for Actin Dendritic Nucleation (part 1 of 2)